Organism: Rickettsia conorii (strain ATCC VR-613 / Malish 7)

Sub-pathway: D-alanine from L-alanine
Step 1 of 1: Alanine racemase, gene alr (RC0128), UniProt Q92JD9, EC 5.1.1.1
  L-alanine = D-alanine [RHEA:20249]
  Cofactors: pyridoxal 5'-phosphate
  Function: Catalyzes the interconversion of L-alanine and D-alanine. May also act on other amino acids.
  Evidence for the pathway: by sequence model

Pathway: D-alanine biosynthesis (amino-acid biosynthesis) in Rickettsia conorii (strain ATCC VR-613 / Malish 7).
